Molybdopterin biosynthesis in Methanosarcina acetivorans (strain ATCC 35395 / DSM 2834 / JCM 12185 / C2A)

Class: Cofactor biosynthesis

Member: Probable GTP 3',8-cyclase, gene moaA (MA_0105), UniProt Q8TUG2, EC 4.1.99.22
  GTP + AH2 + S-adenosyl-L-methionine = (8S)-3',8-cyclo-7,8-dihydroguanosine 5'-triphosphate + 5'-deoxyadenosine + L-methionine + A + H(+) [RHEA:49576]
  Cofactors: [4Fe-4S] cluster
  Evidence for the pathway: by sequence model
Member: Probable cyclic pyranopterin monophosphate synthase, gene moaC (MA_1168), UniProt Q8TRK7, EC 4.6.1.17
  (8S)-3',8-cyclo-7,8-dihydroguanosine 5'-triphosphate = cyclic pyranopterin phosphate + diphosphate [RHEA:49580]
  Function: Catalyzes the conversion of (8S)-3',8-cyclo-7,8-dihydroguanosine 5'-triphosphate to cyclic pyranopterin monophosphate (cPMP).
  Evidence for the pathway: by sequence model
